Increase in inflammation
Key event 1633, AOP-Wiki

Level of organisation: Tissue
Upstream events: IFNγ signaling; Apoptotic cell death; Inhibition, Nuclear factor kappa B (NF-kB); Increased, recruitment of inflammatory cells; Increased pro-inflammatory cytokine expression
Downstream events: Immune mediated hepatitis; Occurrence, renal proximal tubular necrosis; Increase, Insulin resistance

Part of:
- Immune mediated hepatitis (AOP 362, as key event)
- Kidney failure induced by inhibition of mitochondrial electron transfer chain through apoptosis, inflammation and oxidative stress pathways (AOP 447, as key event)
- ERa inactivation alters AT expansion and functions and leads to insulin resistance and metabolically unhealthy obesity (AOP 493, as key event)